Protein: NNT1
Species: Saccharomyces cerevisiae S288C
Database: Gene Ontology annotations (SGD)
Regulator gene: S000004275, S-adenosylmethionine-dependent methyltransferase

Targets (1):
- TEF1 (S000006284), translation elongation factor EF-1 alpha: target of protein-lysine N-methyltransferase activity, direct assay, PMID 26545399; target of N-terminal protein N-methyltransferase activity, direct assay, PMID 26545399
